Pathway figure: Effects of diet and chronic exercise on skeletal muscle ghrelin response
Paper: The effects of diet and chronic exercise on skeletal muscle ghrelin response. Andrew J. Lovell, et al. Metabol Open. 2022 Jun;14:100182. PMC8942827, F8

Caption: Graphical representation of acylated (AG) and unacylated (UnAG) ghrelin signalling in isolated rat skeletal muscle during acute lipid oversupply, and the effects on insulin stimulated glucose uptake and palmitate oxidation. This figure serves as a representative schematic; thus, not everything included in the figure was assessed in the current study. Schematic represents sedentary animals and chronic treadmill trained animals on a high-fat diet (HFD). Sedentary animals on a low-fat diet shared a similar metabolic profile to sedentary animals on a HFD and were not included in this figure. Dashed lines and question mark represent unassessed mechanisms. Upward arrow indicates increase. Downward arrow indicates inhibition. Broken arrow indicates loss of signaling pathway. GHS-R1; Growth Hormone Secretagogue Receptor 1, CRF-2R; Corticotropin-Releasing Factor 2 Receptor, FAT/CD36; Fatty Acid Translocase, FABPpm; Fatty Acid Binding Protein plasma membrane, IR; Insulin Receptor, GLUT4; Glucose Transporter 4, DAG; diacylglycerol. This figure was created with use of free images from smart.servier.com.
